# Coenzyme A metabolism

Organism: Homo sapiens
Source: MitoCarta3.0 (Rath et al. 2021, PMID:33174596)

Members (5):
- COASY (Coenzyme A synthase): (matrix)
- NUDT19 (nudix hydrolase 19): (matrix)
- NUDT8 (nudix hydrolase 8): (matrix)
- PANK2 (pantothenate kinase 2): (intermembrane space)
- SLC25A42 (solute carrier family 25 member 42): (inner membrane)

Parent terms: is a Metals and cofactors
